EC 1.1.1.55: lactaldehyde reductase (NADPH) (BRENDA)
Reaction: Propane-1,2-diol + NADP+ = L-lactaldehyde + NADPH + H+
Class: Oxidoreductases > Acting on the CH-OH group of donors > With NAD+ or NADP+ as acceptor
Synonyms: 1,2-propanediol:NADP+ oxidoreductase, NADP-1,2-propanediol dehydrogenase, propanediol dehydrogenase, reductase, lactaldehyde (reduced nicotinamide adenine dinucleotide phosphate)
MetaCyc pathways: 1,2-propanediol biosynthesis from lactate (engineered)

Protein:
- Pseudomonas aeruginosa, Spinacia oleracea, Sus scrofa [Gupta 1960, Nambiar 1983]

Natural substrates and products:
- L-lactaldehyde + NADPH + H+ -> propane-1,2-diol + NADP+; Sus scrofa [Nambiar 1983]
- L-lactaldehyde + NADPH + H+ <=> propane-1,2-diol + NADP+; Spinacia oleracea, Pseudomonas aeruginosa [Gupta 1960]
- L-lactaldehyde + NADPH + H+ <=> propane-1,2-diol + NADP+ (the equilibrium greatly favors the reduction of L-lactaldehyde and can be reversed in the presence of high concentrations of propane-1,2-diol at high pH-values); Sus scrofa [Gupta 1960]

Inhibitors (-):
- cysteine; Sus scrofa [Gupta 1960]
- Dimercaptopropanol; Sus scrofa [Gupta 1960]
- glutathione; Sus scrofa [Gupta 1960]
- p-chloromercuribenzoate; Sus scrofa [Gupta 1960]
- thioethanol; Sus scrofa [Gupta 1960]

KM:
- 1.9 mM for L-lactaldehyde; Sus scrofa [Gupta 1960]

Source tissue:
- brain; Sus scrofa [Gupta 1960]
- heart; Sus scrofa [Gupta 1960]
- kidney; Sus scrofa [Gupta 1960, Nambiar 1983]
- leaf; Spinacia oleracea [Gupta 1960]
- liver; Sus scrofa [Gupta 1960]

pH optimum:
- 7.4; Sus scrofa [Gupta 1960]

References:
[Gupta 1960] Gupta, N.K.; Robinson, W.G Enzymic conversion of lactaldehyde to propanediol (1960), J. Biol. Chem., 235, 1609-1612.
[Nambiar 1983] Nambiar, K.P.; Stauffer, D.M.; Kolodziej, P.A.; Benner, S.A. A mechanistic basis for the stereoselectivity of enzymic transfer of hydrogen from nicotinamide cofactors (1983), J. Am. Chem. Soc., 105, 5886-90.